MNXR199221: [lipoyl-carrier protein]-N6-[(R)-lipoyl]-L-lysine:NAD+ lipoyltranferase (NAD+-hydrolysing; 2''-O-lipoyl-ADP-D-ribose-forming)

Reaction: 2''-O-Lipoyl-ADP-D-ribose + nicotinamide + [Lipoyl-carrier protein]-L-lysine = Enzyme N6-(lipoyl)lysine + NAD(+) + H2O
Not balanced or not checked.
Compounds:
- 2''-O-Lipoyl-ADP-D-ribose (MNXM1556166; keggC:C22690), C23H35N5O15P2S2, charge 0, SMILES NC1=NC=NC2=C1N=CN2[C@@H]1O[C@H](COP(=O)(O)OP(=O)(O)OC[C@H]2O[C@@H](O)[C@H](OC(=O)CCCC[C@@H]3CCSS3)[C@@H]2O)[C@@H](O)[C@H]1O
- nicotinamide (MNXM216; chebi:17154), C6H6N2O, charge 0, SMILES NC(=O)C1=CC=CN=C1
- [Lipoyl-carrier protein]-L-lysine (MNXM91491; keggC:C16240), H5N*, charge 0, SMILES [H]N([H])[*]([H])([H])[H]
- Enzyme N6-(lipoyl)lysine (MNXM741250; keggC:C15972), C8H14NOS2*, charge 0, SMILES [*]NC(=O)CCCC[C@@H]1CCSS1
- NAD(+) (MNXM8; chebi:57540), C21H26N7O14P2, charge -1, SMILES NC(=O)C1=CC=C[N+]([C@@H]2O[C@H](COP(=O)([O-])OP(=O)([O-])OC[C@H]3O[C@@H](N4C=NC5=C4N=CN=C5N)[C@H](O)[C@@H]3O)[C@@H](O)[C@H]2O)=C1
- H2O (WATER; mnx:WATER), H2O, charge 0, SMILES [H]O[H]
EC numbers: 2.3.1.313 (NAD-dependent lipoamidase)

The same reaction in each source database:
- KEGG R13186 ([lipoyl-carrier protein]-N6-[(R)-lipoyl]-L-lysine:NAD+ lipoyltranferase (NAD+-hydrolysing; 2''-O-lipoyl-ADP-D-ribose-forming)): Enzyme N6-(lipoyl)lysine + NAD+ + H2O <=> [Lipoyl-carrier protein]-L-lysine + 2''-O-Lipoyl-ADP-D-ribose + Nicotinamide
